N-Acetyl-D-glucosaminide (cpd02217) in ModelSEED biochemistry

formula C8H14NO6R, charge 0, mass 221.0; SMILES *OC1O[C@H](CO)[C@@H](O)[C@H](O)[C@H]1NC(C)=O

KEGG C03518

Formed in:
- H2O <=> N-Acetyl-D-glucosaminide (rxn06152, EC 3.2.1.14)
- H2O + Chitin <=> H+ + N-Acetyl-D-glucosaminide (rxn15580, EC 3.2.1.14)